Organism: Homo sapiens
EC: 3.1.3.48
Location: Cytoplasm
General function: Involved in phosphatase activity
Specific function: Protein phosphatase that acts preferentially on tyrosine-phosphorylated MAPK1. Plays a role in the regulation of T and B-lymphocyte development and signal transduction.
Domains: Y_phosphatase (PF00102)

## Reactions
Protein tyrosine phosphate + Water = protein tyrosine + Phosphate (experimental data)

## Associated metabolites
Cyclic AMP; Phosphate; Water

## Pathways
MAPK signaling pathway (map04010)

## Gene Ontology
Cellular component: internal side of plasma membrane; cytosol
Function: phosphoprotein phosphatase activity; protein tyrosine phosphatase activity; hydrolase activity, acting on ester bonds; catalytic activity; hydrolase activity; phosphoric ester hydrolase activity; phosphatase activity
Molecular function: protein tyrosine phosphatase activity
Process: protein amino acid dephosphorylation; dephosphorylation; phosphate metabolic process; metabolic process; phosphorus metabolic process; cellular metabolic process

## References
PMID 15489334, PMID 16710414, PMID 19690332, PMID 18088087, PMID 1510684, PMID 1530918, PMID 9624114, PMID 10206983, PMID 10559944, PMID 10702794, PMID 14613483, PMID 15466470, PMID 16226275, PMID 16441242, PMID 16765894

Protein: Tyrosine-protein phosphatase non-receptor type 7 (gene PTPN7, UniProt P35236, HMDBP08161, locus 1q32.1); also called HEPTP, Hematopoietic protein-tyrosine phosphatase, Protein-tyrosine phosphatase LC-PTP